ERG27, 3-keto-steroid reductase (Saccharomyces cerevisiae S288c)
============================================================

Lipid-related gene in the LIPID MAPS Proteome Database (LMP007362). Gene ID 850790. UniProt Q12452.

Synonyms: -
Alternate names: 3-keto-steroid reductase
EC Number: 1.1.1.270
Catalytic Activity: A 3-beta-hydroxysteroid + NADP(+) = a 3- oxosteroid + NADPH.
Function: Responsible for the reduction of the keto group on the C-3 of sterols. Also facilitates the association of ERG7 with lipid particles preventing its digestion in the endoplasmic reticulum and the lipid particles. {ECO:0000269 PubMed:10535978, ECO:0000269 PubMed:12842197}.
Pathway: Steroid biosynthesis; zymosterol biosynthesis; zymosterol from lanosterol: step 5/6.
Similarity: Belongs to the short-chain dehydrogenases/reductases (SDR) family. ERG27 subfamily. {ECO:0000305}.
Subcellular Location: Endoplasmic reticulum membrane; Peripheral membrane protein. Lipid droplet.
Subunit: Heterotetramer of ERG25, ERG26, ERG27 and ERG28. ERG28 acts as a scaffold to tether ERG27 and other 4,4-demethylation- related enzymes, forming a demethylation enzyme complex, in the endoplasmic reticulum. Interacts with ERG25 and ERG28. Also interacts with ERG7, but only in lipid particles. {ECO:0000269 PubMed:12119386, ECO:0000269 PubMed:12842197, ECO:0000269 PubMed:15995173}.
KEGG pathways: Metabolic pathways; Steroid biosynthesis
BioCyc pathways: superpathway of ergosterol biosynthesis
Reactome pathways: Cholesterol biosynthesis
GO function: 3-keto sterol reductase activity (IMP)
GO process: ergosterol biosynthetic process (IMP)
GO component: endoplasmic reticulum (IDA); endoplasmic reticulum membrane (IDA); lipid particle (IDA)
Domains: NAD(P)-binding domain